chloroquine diphosphate
Homo sapiens, Comparative Toxicogenomics Database, MeSH C023676

Chloroquine diphosphate results in decreased expression of mRNA:
- ACKR3, ADORA2A, BCL2A1, BST2, COXFA4L2, CXCR4, GBP1, GSDME, HILPDA, IFI44, IFI44L, ISG15, ISG20, LAMB3, MARCKS, MMP10, OAS1, OASL, PLPP3, PTGS2, RIGI, RIPK2, RNF19B, RSAD2, SLC7A11, SOD2, TLR2, TNFAIP2 (PMID 19192274)
- ABCA1 (PMID 21757691)

Chloroquine diphosphate results in increased expression of mRNA:
- ANTXR1, CCN1, COL1A1, COLEC12, ENTPD3, FGF7, GPM6B, MXRA5, SPON1, TXNIP (PMID 19192274)
- BMP6, CXCL8, IL1A, IL1B, IL24, MET, PID1, SLC7A11, SLPI (PMID 32816093)
- BBC3, CDKN1A, DDB2, DDIT3, GADD45A, PPP1R15A (PMID 38311193)

Chloroquine diphosphate results in increased expression of protein:
- F3 (PMID 25569083)
- SQSTM1 (PMID 27823620)

Chloroquine diphosphate results in decreased expression of:
- MIR154, MIR663A (PMID 30570107)

Chloroquine diphosphate results in increased phosphorylation of protein:
- H2AX (PMID 38311193)

Chloroquine diphosphate results in decreased expression of protein:
- LIPA (PMID 21757691)

Interactions in context:
- [naftopidil co-treated with chloroquine diphosphate] results in decreased phosphorylation of AKT1 protein (PMID 29374705)
- [chloroquine diphosphate co-treated with Immunologic Factors] results in increased expression of BCL2 protein (PMID 27823620)
- chloroquine diphosphate inhibits the reaction [CPG-oligonucleotide results in increased expression of CD274 protein] (PMID 19949061)
- chloroquine diphosphate inhibits the reaction [N-(4-(4-amino-2-ethyl-1H-imidazo(4,5c)quinolin-1-yl)butyl)methanesulfonamide analog results in increased expression of CD274 protein] (PMID 19949061)
- chloroquine diphosphate inhibits the reaction [Cadmium Chloride results in increased cleavage of CTSL protein] (PMID 25639782)
- chloroquine diphosphate promotes the reaction [Cadmium Chloride results in increased expression of MAP1LC3B protein modified form] (PMID 25639782)
- MAP1LC3B protein results in increased susceptibility to chloroquine diphosphate (PMID 31499122)
- chloroquine diphosphate promotes the reaction [Immunologic Factors results in increased expression of SQSTM1 protein] (PMID 27823620)
- 2-morpholin-4-yl-6-thianthren-1-yl-pyran-4-one inhibits the reaction [chloroquine diphosphate results in increased expression of TP53 protein] (PMID 38311193)
- [chloroquine diphosphate co-treated with Acetylcysteine] results in decreased localization of TP53 protein (PMID 38311193)

Effects on cell and tissue processes:
- [chloroquine diphosphate co-treated with Immunologic Factors] results in increased apoptotic process, in Urinary Bladder, Cell Line, Tumor (PMID 27823620)
- [MAP1LC3B protein results in increased susceptibility to chloroquine diphosphate] which results in increased autophagosome assembly, in Endothelial Cells, Cell Line (PMID 31499122)
- chloroquine diphosphate inhibits the reaction [Cadmium Chloride results in increased autophagosome-lysosome fusion], in Embryo, Mammalian, Liver, Cell Line (PMID 25639782)
- chloroquine diphosphate inhibits the reaction [[Gemcitabine co-treated with 1-(2,3-dichlorobenzoyl)-5-methoxy-2-methyl-(2-(mopholin-4-yl)ethyl)-1H-indole] results in increased autophagy], in Pancreas, Cell Line, Tumor (PMID 21525939)
- chloroquine diphosphate inhibits the reaction [[Gemcitabine co-treated with arachidonylcyclopropylamide] results in increased autophagy], in Pancreas, Cell Line, Tumor (PMID 21525939)
- chloroquine diphosphate inhibits the reaction [[Gemcitabine co-treated with Rimonabant] results in increased autophagy], in Pancreas, Cell Line, Tumor (PMID 21525939)
- chloroquine diphosphate results in decreased autophagy, in Pancreas, Epithelial Cells, Cell Line, Tumor (PMID 30570107)
- chloroquine diphosphate affects the reaction [arsenic disulfide analog results in decreased cell growth], in Breast, Cell Line, Tumor (PMID 30320388)
- chloroquine diphosphate inhibits the reaction [Cadmium Chloride affects cellular calcium ion homeostasis], in Embryo, Mammalian, Liver, Cell Line (PMID 25639782)
- Acetylcysteine inhibits the reaction [chloroquine diphosphate promotes the reaction [Immunologic Factors results in decreased cellular metabolic process]], in Urinary Bladder, Cell Line, Tumor (PMID 27823620)
- chloroquine diphosphate promotes the reaction [Immunologic Factors results in decreased cellular metabolic process], in Urinary Bladder, Cell Line, Tumor (PMID 27823620)
- chloroquine diphosphate inhibits the reaction [APOA1 protein results in increased cholesterol efflux], in Skin, Fibroblasts, Cells, Cultured (PMID 21757691)
- chloroquine diphosphate inhibits the reaction [Cadmium Chloride results in increased intracellular pH reduction], in Embryo, Mammalian, Liver, Cell Line (PMID 25639782)
- chloroquine diphosphate inhibits the reaction [Cadmium Chloride results in increased lysosome organization], in Embryo, Mammalian, Liver, Cell Line (PMID 25639782)
- Acetylcysteine inhibits the reaction [chloroquine diphosphate results in increased micronucleus organization], in Spleen, Leukocytes, Cell Line (PMID 38311193)
- benzyloxycarbonylvalyl-alanyl-aspartyl fluoromethyl ketone inhibits the reaction [chloroquine diphosphate results in increased micronucleus organization], in Spleen, Leukocytes, Cell Line (PMID 38311193)
- chloroquine diphosphate results in increased micronucleus organization, in Spleen, Leukocytes, Cell Line (PMID 38311193)
- chloroquine diphosphate promotes the reaction [Immunologic Factors results in increased mitochondrial depolarization], in Urinary Bladder, Cell Line, Tumor, Mitochondria (PMID 27823620)
- chloroquine diphosphate results in increased mitochondrial depolarization, in Urinary Bladder, Cell Line, Tumor, Mitochondria (PMID 27823620)
- chloroquine diphosphate results in increased negative regulation of ATP biosynthetic process, in Spleen, Leukocytes, Cell Line (PMID 38311193)
- chloroquine diphosphate results in increased negative regulation of cell cycle phase transition, in Spleen, Leukocytes, Cell Line (PMID 38311193)
- [chloroquine diphosphate results in decreased response to virus] which results in increased negative regulation of interferon-alpha production, in Dendritic Cells (PMID 19949061)
- chloroquine diphosphate results in increased negative regulation of mitochondrial membrane potential, in Spleen, Leukocytes, Cell Line (PMID 38311193)
- chloroquine diphosphate promotes the reaction [Immunologic Factors results in increased negative regulation of mitotic cell cycle], in Urinary Bladder, Cell Line, Tumor (PMID 27823620)
- chloroquine diphosphate results in increased negative regulation of MyD88-dependent toll-like receptor signaling pathway, in Dendritic Cells (PMID 19949061)
- [chloroquine diphosphate results in increased negative regulation of MyD88-dependent toll-like receptor signaling pathway] which results in decreased expression of IRAK4 protein, in Dendritic Cells (PMID 19949061)
- [chloroquine diphosphate results in increased negative regulation of MyD88-dependent toll-like receptor signaling pathway] which results in decreased expression of IRF7 protein, in Dendritic Cells (PMID 19949061)
- [chloroquine diphosphate results in decreased response to virus] which results in decreased plasmacytoid dendritic cell activation, in Dendritic Cells (PMID 19949061)
- chloroquine diphosphate results in increased positive regulation of apoptotic process, in Spleen, Leukocytes, Cell Line (PMID 38311193)
- chloroquine diphosphate results in increased positive regulation of cell death, in Synovial Membrane, Fibroblasts, Cell Line (PMID 19192274)
- chloroquine diphosphate inhibits the reaction [CPG-oligonucleotide results in increased positive regulation of interferon-alpha production], in Dendritic Cells (PMID 19949061)
- chloroquine diphosphate inhibits the reaction [N-(4-(4-amino-2-ethyl-1H-imidazo(4,5c)quinolin-1-yl)butyl)methanesulfonamide analog results in increased positive regulation of interferon-alpha production], in Dendritic Cells (PMID 19949061)
- chloroquine diphosphate results in increased positive regulation of superoxide anion generation, in Spleen, Leukocytes, Cell Line, Mitochondria (PMID 38311193)
- Acetylcysteine inhibits the reaction [chloroquine diphosphate promotes the reaction [Immunologic Factors results in increased protein lipidation]], in Urinary Bladder, Cell Line, Tumor (PMID 27823620)
- Acetylcysteine inhibits the reaction [chloroquine diphosphate results in increased protein lipidation], in Urinary Bladder, Cell Line, Tumor (PMID 27823620)
- chloroquine diphosphate promotes the reaction [Immunologic Factors results in increased protein lipidation], in Urinary Bladder, Cell Line, Tumor (PMID 27823620)
- chloroquine diphosphate results in increased protein lipidation, in Urinary Bladder, Cell Line, Tumor (PMID 27823620)
- chloroquine diphosphate results in decreased response to virus, in Dendritic Cells (PMID 19949061)
- [chloroquine diphosphate results in decreased response to virus] which results in decreased expression of CD274 protein, in Dendritic Cells (PMID 19949061)
- [chloroquine diphosphate results in decreased response to virus] which results in decreased expression of CD83 protein, in Blood, Leukocytes, Mononuclear (PMID 19949061)
- [chloroquine diphosphate results in decreased response to virus] which results in decreased expression of CD86 protein, in Blood, Leukocytes, Mononuclear (PMID 19949061)
- [chloroquine diphosphate results in decreased response to virus] which results in decreased expression of IDO1 protein, in Dendritic Cells (PMID 19949061)
- chloroquine diphosphate inhibits the reaction [CPG-oligonucleotide results in increased tryptophan catabolic process to kynurenine], in Dendritic Cells (PMID 19949061)
